7-cyano-7-deazaguanine biosynthesis in Stutzerimonas stutzeri (strain A1501) (Pseudomonas stutzeri)

Class: Purine metabolism

Member: 7-cyano-7-deazaguanine synthase, gene queC (PST_2799), UniProt A4VN94, EC 6.3.4.20
  7-carboxy-7-carbaguanine + NH4(+) + 2 ATP => 7-cyano-7-carbaguanine + 2 AMP + 2 diphosphate + 2 H(+) [RHEA:27982]
  7-carboxy-7-carbaguanine + ATP + H(+) => 7-carboxyadenylyl-7-carbaguanine + diphosphate [RHEA:85175]
  7-carboxyadenylyl-7-carbaguanine + NH4(+) => 7-amido-7-carbaguanine + AMP + 2 H(+) [RHEA:85179]
  7-amido-7-carbaguanine + ATP => 7-iminomethyladenylyl-7-carbaguanine + diphosphate [RHEA:85183]
  7-iminomethyladenylyl-7-carbaguanine => 7-cyano-7-carbaguanine + AMP + H(+) [RHEA:85187]
  Cofactors: Zn(2+)
  Function: Catalyzes the ATP-dependent conversion of 7-carboxy-7-deazaguanine (CDG) to 7-cyano-7-deazaguanine (preQ(0)).
  Evidence for the pathway: by sequence model
